# Eluxadoline (USAN/INN)
KEGG drug D10403
Also called: Viberzi (TN)

## Properties
  Formula: C32H35N5O5
  Exact mass: 569.2638
  Mol weight: 569.65

## Efficacy
  Antidiarrheal, Opioid receptor agonist/antagonist

## Diseases
  Irritable bowel syndrome, with diarrhea

## Targets
  OPRM1
  OPRD1
  OPRK1

## Pathways of the targets
  Neuroactive ligand-receptor interaction (hsa04080)

## Class
  Neuropsychiatric agent
  DG01564  Opioid receptor agonist
  Analgesic
  DG01586  Opioid receptor antagonist

## Classification
  Anatomical Therapeutic Chemical (ATC) classification > A ALIMENTARY TRACT AND METABOLISM > A07 ANTIDIARRHEALS, INTESTINAL ANTIINFLAMMATORY/ANTIINFECTIVE AGENTS > A07D ANTIPROPULSIVES > A07DA Antipropulsives > A07DA06 Eluxadoline
  USP drug classification > Gastrointestinal Agents > Anti-diarrheal Agents > Eluxadoline
  Drug groups > Neuropsychiatric agent > DG01564  Opioid receptor agonist
  Drug groups > Analgesic > DG01586  Opioid receptor antagonist
  Target-based classification of drugs > G Protein-coupled receptors > Rhodopsin family > Opioid > OPRM1
  Target-based classification of drugs > G Protein-coupled receptors > Rhodopsin family > Opioid > OPRK1
  Target-based classification of drugs > G Protein-coupled receptors > Rhodopsin family > Opioid > OPRD1
  New drug approvals in the USA [br08319.html] > New molecular entities and new therapeutic biological products
  New drug approvals in Europe [br08329.html] > European public assessment reports (EPAR) authorised medicine
  New drug approvals in the USA, Europe and Japan [br08328.html] > Approval dates by FDA, EMA and PMDA

## Comment
  Treatment of diarrhea - predominant irritable bowel syndrome (IBS-d)
  ATC code: A07DA06
  Product: D10403<US>

## Cross-references
  CAS: 864821-90-9
  PubChem: 172232496
